Organism: Homo sapiens

Regulation collected from pathway and interaction resources:
- MAP3K1 (Mitogen-activated protein kinase kinase kinase 1) acts on [this gene product] [PhosphoPoint, SPIKE; PMID 14743216, 17145710]
- MAP3K14 (Mitogen-activated protein kinase kinase kinase 14) acts on [this gene product] [PhosphoPoint, SPIKE; PMID 14743216, 17145710]
- Signalling regulators without a cited paper, each activates [this gene product]: EIF5B, EIF6 [Wang]
- MYC (Myc proto-oncogene protein) induces transcription of [this gene product] [ENCODE-proximal, TFactS; PMID 11085504]
- Binding partners, no direction known: MAGEB2 [HINT, SPIKE; PMID 17353931, 33961781, 17145710]; RPL11 [HINT, Wang; PMID 33961781, 35271311]; RPL23A [HINT, Wang; PMID 23636399, 25901680, 25957688, 27665925, 29143818, 31080011, 31160784, 32034140, 32268098, 32601485, 32669547, 32680882, 32687489, 33009412, 33479117, 33961781, 35674491, 36259929, 36302773, 36909531, 37020024, 37410842, 37491604, 37992713, 38227611, 38267453, 38383785, 38383789]; RPL37 [HINT, Wang; PMID 23636399, 25901680, 25957688, 27665925, 29143818, 31080011, 31160784, 32268098, 32601485, 32669547, 32680882, 32687489, 33009412, 33479117, 35674491, 36259929, 36909531, 37020024, 37410842, 37491604, 37992713, 38227611, 38383785]; RPL4 [HINT, Wang; PMID 33961781, 35271311]; RPL5 [HINT, Wang; PMID 33961781, 35271311]; RPS10 [HINT, Wang; PMID 33961781, 35271311]; RPS16 [HINT, Wang; PMID 33961781, 35271311]

Intercellular roles and location: intracellular

Target: RPL35
Identifier: P42766
Protein name: Large ribosomal subunit protein uL29